One subsystem of Koduru2022 - Lactobacillus casei subsp. casei ATCC 393 (BioModels MODEL2210190001), a genome-scale metabolic model of Lacticaseibacillus casei: 21 reactions and 20 genes.

1. Hydroxymethylglutaryl CoA reductase, EC 1.1.1.34
   CoA + (R)-Mevalonate + 2 NADP+ ⇌ 2 H+ + Hydroxymethylglutaryl-CoA + 2 NADPH  (cytoplasm)
   Genes: COBRAProtein347

2. Hydroxymethylglutaryl CoA synthase, EC 4.1.3.5
   CoA + H+ + Hydroxymethylglutaryl-CoA ⇌ Acetoacetyl-CoA + Acetyl-CoA + H2O  (cytoplasm)
   Genes: COBRAProtein348

3. acetyl-CoA C-acetyltransferase, EC 2.3.1.9
   2 Acetyl-CoA → Acetoacetyl-CoA + CoA  (cytoplasm)
   Genes: COBRAProtein43

4. mevalonate kinase, EC 2.7.1.36
   ATP + (R)-Mevalonate → (R)-5-Phosphomevalonate + ADP + H+  (cytoplasm)
   Genes: COBRAProtein398

5. phosphomevalonate kinase, EC 2.7.4.2
   (R)-5-Phosphomevalonate + ATP → (R)-5-Diphosphomevalonate + ADP  (cytoplasm)
   Genes: COBRAProtein469

6. diphosphomevalonate decarboxylase, EC 4.1.1.33
   (R)-5-Diphosphomevalonate + ATP → ADP + CO2 + Isopentenyl diphosphate + Phosphate  (cytoplasm)
   Genes: COBRAProtein199

7. dimethylallyltranstransferase, EC 2.5.1.1
   Dimethylallyl diphosphate + Isopentenyl diphosphate → Geranyl diphosphate + Diphosphate  (cytoplasm)
   Genes: COBRAProtein197

8. geranyltranstransferase, EC 2.5.1.10
   Geranyl diphosphate + Isopentenyl diphosphate → Farnesyl diphosphate + Diphosphate  (cytoplasm)
   Genes: COBRAProtein197

9. Undecaprenyl diphosphate synthase, EC 2.5.1.31
   Farnesyl diphosphate + 8 Isopentenyl diphosphate → 8 Diphosphate + Undecaprenyl diphosphate  (cytoplasm)
   Genes: COBRAProtein560 and COBRAProtein558 and COBRAProtein432 and COBRAProtein559

10. geranylgeranyl diphosphate synthase, EC 2.5.1.29
   Farnesyl diphosphate + Isopentenyl diphosphate → Geranylgeranyl diphosphate + Diphosphate  (cytoplasm)
   Genes: COBRAProtein432 or COBRAProtein192

11. prenyl transferase, EC 2.5.1.29
   Farnesyl diphosphate + 4 Isopentenyl diphosphate → all trans Heptaprenyl diphosphate + 4 Diphosphate  (cytoplasm)
   Genes: COBRAProtein432 or COBRAProtein192

12. 1 4 dihydroxy 2 naphthoate octaprenyltransferase, EC 2.5.1.74
   1,4-Dihydroxy-2-naphthoate + all trans Heptaprenyl diphosphate + NAD+ → 2-Demethylmenaquinone-7 + CO2 + NADH + Diphosphate  (cytoplasm)
   Genes: COBRAProtein191 or COBRAProtein192

13. S adenosylmethione2 demethylmenaquinone methyltransferase, EC 2.1.1.163
   2-Demethylmenaquinone-7 + S-Adenosyl-L-methionine → S-Adenosyl-L-homocysteine + H+ + Menaquinone 7  (cytoplasm)
   Genes: COBRAProtein98

14. Farnesyl diphosphate Isopentenyl diphosphate farnesyl cistransferase, EC 2.5.1.1
   Farnesyl diphosphate + Isopentenyl diphosphate → Diphosphate + Trans,trans,cis-Geranylgeranyl diphosphate  (cytoplasm)
   Genes: COBRAProtein558

15. isopentenyl-diphosphate D-isomerase, EC 5.3.3.2
   Isopentenyl diphosphate ⇌ Dimethylallyl diphosphate  (cytoplasm)
   Genes: COBRAProtein363

16. geranylgeranyl diphosphate synthase, EC 2.5.1.90
   geranylgeranyl diphosphate synthase + 5 Isopentenyl diphosphate → all trans Octaprenyl diphosphate + 5 Diphosphate  (cytoplasm)
   Genes: COBRAProtein432 or COBRAProtein192

17. protoporphyrinogen oxidase (aerobic), EC 1.3.3.4
   1.5 O2 + Protoporphyrinogen IX → 3 H2O + Protoporphyrin  (cytoplasm)
   Genes: COBRAProtein475 or COBRAProtein476

18. Ferrochelatase, EC 4.99.1.1
   Fe2 + Protoporphyrin → 2 H+ + Protoheme  (cytoplasm)
   Genes: COBRAProtein217

19. Adenosylcobyric acid synthase (glutamine-hydrolysing), EC 6.3.5.10
   Adenosyl cobyrinate diamide + 4 ATP + 4 L-Glutamine + 4 H2O → Adenosyl-cobyric acid + 4 ADP + 4 L-Glutamate + 4 H+ + 4 Phosphate  (cytoplasm)
   Genes: COBRAProtein576

20. (R)-Mevalonate:NAD+ oxidoreductase (CoA-acetylating), EC 1.1.1.88
   CoA + (R)-Mevalonate + 2 NAD+ → 2 H+ + Hydroxymethylglutaryl-CoA + 2 NADH  (cytoplasm)
   Genes: COBRAProtein347

21. 2-succinyl-6-hydroxy-2,4-cyclohexadiene-1-carboxylate synthase, EC 4.2.99.20
   succyca → 2 Succinyl 6 hydroxy 2 4 cyclohexadiene 1 carboxylate + Pyruvate  (cytoplasm)
   Genes: COBRAProtein625

Genes: COBRAProtein43, COBRAProtein98, COBRAProtein191, COBRAProtein192, COBRAProtein197, COBRAProtein199, COBRAProtein217, COBRAProtein347, COBRAProtein348, COBRAProtein363, COBRAProtein398, COBRAProtein432, COBRAProtein469, COBRAProtein475, COBRAProtein476, COBRAProtein560, COBRAProtein558, COBRAProtein559, COBRAProtein576, COBRAProtein625

Subsystem: Terpenoid compounds metabolism